ZNRF3: pathway-derived functional interactions
Reactome functional interaction network. Organism: Homo sapiens.

ZNRF3 acts on [catalysis, shared input] RPS27A, UBA52, UBB, UBC.
ZNRF3 is acted on by [expression control] TCF7L2.
ZNRF3 is functionally linked, without direction, to [same complex, shared input] FZD4, LGR4, LGR5, LGR6, LRP6, RSPO1, RSPO2, RSPO3, RSPO4, WNT3A.